Globoside GalNAcGalGb3Cer (d18:1(4E))
=====================================

SwissLipids class SLM:000758236.
Synonyms: beta-D-GalNAc-(1->3)-alpha-D-Gal-(1->3)-alpha-D-Gal-(1->4)-beta-D-Gal-(1->4)-beta-D-Glc-(1<->1')-N-acylsphingosine
Parent class: Globoside GalNAcGalGb3Cer
Formula: C51H89N2O28R
SMILES: [C@@H]1([C@@H]([C@H]([C@@H]([C@H](O1)CO)O[C@H]2[C@@H]([C@H]([C@H]([C@H](O2)CO)O[C@@H]3[C@@H]([C@H]([C@H]([C@H](O3)CO)O)O[C@@H]4[C@@H]([C@H]([C@H]([C@H](O4)CO)O)O[C@H]5[C@@H]([C@H]([C@H]([C@H](O5)CO)O)O)NC(C)=O)O)O)O)O)O)O)OC[C@@H]([C@@H](/C=C/CCCCCCCCCCCCC)O)NC(=O)*
ChEBI: CHEBI:140835
Lipid structures in the class: 85